Curated chemical-gene interactions, Comparative Toxicogenomics Database
Organism: Mus musculus

Interactions in context:
- AHR protein affects the susceptibility to the compound (PMID 23208499)

Compound: 2-amino-4-hydroxymethyl-3,8-dimethylimidazo(4,5-f)quinoxaline (MeSH C085470)
